Category: slc29
Organism: Homo sapiens
Source: Surfaceome, functional category of intercellular communication
Parent category: transporter

Members (4):
SLC29A1, SLC29A2, SLC29A3, SLC29A4